NAGA transport in Acinetobacter baumannii AYE
Subsystem of Curated model of A. baumannii AYE (BioModels MODEL2406250007), a genome-scale metabolic model of Acinetobacter baumannii AYE. It holds 1 reaction.

- N-Acetyl-D-glucosamine [extracellular space] + Phosphoenolpyruvate [cytosol] -> N-Acetyl-D-glucosamine 6-phosphate [cytosol] + Pyruvate [cytosol]. N-Acetyl-D-glucosamine transport via PEP:Pyr PTS, no gene assigned.